A schematic diagram that illustrates the hypothesized neural pathways through which the amygdala that may mediate fear potentiated startle
Effects of Substance P in the Amygdala, Ventromedial Hypothalamus and Periaqueductal Gray on Fear Potentiated Startle. Zuowei Zhao, et al. Neuropsychopharmacology. ;34(2):331-340. PMC3792658, F7

A schematic diagram that illustrates the hypothesized neural pathways through which the amygdala that may mediate fear potentiated startle. Fear is induced by presence of the conditioning stimulus (CS) that was previously paired with the unconditioned stimulus (US), which is indicated by an increase in startle response in presence of the CS. The fear-induced increase in startle is mediated by the amygdala through two separate pathways, namely, the central-amygdalo-tegmento-pontine pathway and the medial-amygdalo-hypothalamo-periaqueducto-pontine pathway. The central-amygdalo-tegmento-pontine pathway involves the central amygdala (CeA), the deep layers of the superior colliculus/deep mesencephalic nucleus (dSC/DpMe) of the midbrain, and the nucleus reticularis pontis caudalis (PnC) of the brainstem. Glutamatergic neurotransmission is required in this pathway. The medial-amygdalo-hypothalamo-periaqueducto-pontine pathway involves the medial nucleus of the amygdala (MeA), the ventromedial nucleus of the hypothalamus (VMH), the dorsolateral periaqueductal gray (dlPAG) of the midbrain and the PnC. In this circuit substance P neurotransmission is required although we do not know how. We hypothesize that it modulates the release of glutamate in some but not all of these nuclei, including the PnC based on the work of . The startle circuit consists of cochlear root neurons (CN) in the auditory nerve, the PnC and the motor neurons in the spinal cord, where noise impinges onto the CN and subsequently elicit rapid startle reflex. The excitability of this circuit can be elevated by the excitatory inputs from the amygdala to the PnC, thus resulting in increased startle.
